PHF2
Organism: Homo sapiens
Modification: demethylation
Protein name: Lysine-specific demethylase PHF2

Substrates and sites (the sources may list a subunit or partner of the modifying enzyme):
1. H3-3B: Lys10 [SIGNOR; PMID 21532585]
2. H3-4: Lys10 [SIGNOR; PMID 21532585]
3. H3C3: Lys10 [SIGNOR; PMID 21532585]